Receptor: Cd19
Organism: Mus musculus
Protein name: B-lymphocyte antigen CD19

Ligands in cell-cell communication lists:
- C3 (Complement C3): listed by Baccin 2020, Cain 2020, CellTalkDB, LIANA mouse consensus, OmniPath ligrecextra, Skelly 2018; secreted ligand; curators' verdict: irrelevant; PMID 15454921, 1702139, 11120817